# DnaJ homolog subfamily C member 10
KEGG ortholog K09530
Symbol: DNAJC10
EC: 1.8.4.-

Pathways
Protein processing in endoplasmic reticulum (map04141)

Functional classification
KEGG Orthology (KO) > Brite Hierarchies > Protein families: genetic information processing > Chaperones and folding catalysts
KEGG Orthology (KO) > Brite Hierarchies > Protein families: genetic information processing > Membrane trafficking
Chaperones and folding catalysts > Heat shock proteins > HSP40 / DNAJ
Membrane trafficking > Endoplasmic reticulum (ER) - Golgi transport > Forward pathways > PDI family proteins

Genes in model organisms
Homo sapiens (human): DNAJC10
Mus musculus (house mouse): Dnajc10
Caenorhabditis elegans (nematode): dnj-27
Rattus norvegicus (rat): Dnajc10
Danio rerio (zebrafish): dnajc10

References
Cunnea PM et al. ERdj5, an endoplasmic reticulum (ER)-resident protein containing DnaJ and thioredoxin domains, is expressed in secretory cells or following ER stress. J Biol Chem 278:1059-66 (2003) doi:10.1074/jbc.M206995200
Oka OB et al. ERdj5 is the ER reductase that catalyzes the removal of non-native disulfides and correct folding of the LDL receptor. Mol Cell 50:793-804 (2013) doi:10.1016/j.molcel.2013.05.014
